1,2-diheptadecanoyl-sn-glycero-3-phosphoethanolamine (cpd37831) in ModelSEED biochemistry

formula C39H78NO8P, charge 0; SMILES CCCCCCCCCCCCCCCCC(=O)OC[C@H](COP(=O)([O-])OCC[NH3+])OC(=O)CCCCCCCCCCCCCCCC; InChIKey YSFFAUPDXKTJMR-DIPNUNPCSA-N

Synonyms: 2-azaniumylethyl (2R)-2,3-bis(heptadecanoyloxy)propyl phosphate; PE(17:0/17:0); phosphatidylethanolamine 17:0/17:0

ChEBI 138218

Consumed in:
- 1,2-diheptadecanoyl-sn-glycero-3-phosphoethanolamine + 1-(9Z-octadecenoyl)-2-hexadecanoyl-sn-glycero-3-phosphocholine <=> H+ + 1-Oleoylglycerophosphocholine + 1,2-diheptadecanoyl-sn-glycero-3-phospho-N-hexadecanoyl-ethanolamine (rxn53519)
- 1,2-diheptadecanoyl-sn-glycero-3-phosphoethanolamine + 1-(9Z-octadecenoyl)-2-hexadecanoyl-sn-glycero-3-phosphocholine <=> H+ + 1,2-diheptadecanoyl-sn-glycero-3-phospho-N-(9Z-octadecenoyl)-ethanolamine + 2-hexadecanoyl-sn-glycero-3-phosphocholine (rxn53520)